Regulated operon: ysnF
Organism: Bacillus subtilis 168
Source: DBTBS 4.1

Genes
Genes Synonyms Direction Genome position Function COG ID
ysnF
+ 2898931..2899752 COG3861S

Operon evidence: Genome analysis; downstream genes are on the opposite strand
Reference: Wipat A, et al. (1996)

Promoters

Binding factor Regulation Location Absolute position Binding seq.(cis-element) Experimental evidence
SigB Promoter ND ND ND Pragai Z, et al. (2002): RG

Terminator

Terminator sequence Absolute position Position from stop codon Free energy [kcal/mol] Downstream of
AAAAACCTCAAATCCTAAATGGATTTGAGGTTTTTCTTTTGGTAC
     >>>>>>>>>>     <<<<<<<<<<
2899777..2899801
25..49
-17.2
ysnF
